Organism: multiple species (generic pathway)

Steps (the source gives no order; links and order are inferred where one step's product is used by another):

Step 1: State transition
Equation: glutamate => CO2 + GABA
Enzyme or catalyst: Glutamate decarboxylase
Where:
  Glutamate decarboxylase: family of Homo sapiens GAD2, CSAD, GAD1; Anopheles gambiae 1276534, 1273535; Bos taurus GAD1, GAD2; Caenorhabditis briggsae A0AAE9EE10; Caenorhabditis elegans unc-25; Canis lupus familiaris GAD1, CSAD; Ciona intestinalis gad; Danio rerio gad1b, gad2; Drosophila melanogaster CG5618, Gad1, b; Gallus gallus GAD67; Macaca mulatta GAD1, GADL1, CSAD, GAD2; Monodelphis domestica GAD1; Mus musculus Gad2, Gad1, Csad; Ornithorhynchus anatinus GAD2; Pan troglodytes GAD1, GAD2, CSAD; Rattus norvegicus Gad2, Gad1, Csad
Leads to: step 2

Step 2: State transition
Equation: GABA + alpha-ketoglutarate => Succinic semialdhyde + glutamate
Enzyme or catalyst: GABA aminotransferase
Where:
  GABA aminotransferase: family of Homo sapiens ABAT; Anopheles gambiae 1270119; Aspergillus nidulans FGSC A4 gatA; Bos taurus ABAT; Caenorhabditis elegans gta-1; Canis lupus familiaris ABAT; Danio rerio abat; Drosophila melanogaster Gabat; Mus musculus Abat; Mycosarcoma maydis GATA; Neurospora crassa OR74A NCU08998; Pan troglodytes ABAT; Rattus norvegicus Abat; Saccharomyces cerevisiae S288C UGA1; Schizosaccharomyces pombe 972h- uga1
Leads to: step 3, step 1

Step 3: State transition
Equation: H2O + NAD+ + Succinic semialdhyde => NADH + H+ + Succinate
Enzyme or catalyst: Succinic semialdehyde dehydrogenase
Where:
  Succinic semialdehyde dehydrogenase: family of Homo sapiens ALDH5A1; Anopheles gambiae 1273834; Arabidopsis thaliana ALDH5F1; Bacillus subtilis subsp. subtilis str. 168 gabD; Deinococcus radiodurans R1 = ATCC 13939 = DSM 20539 DR_A0003; Drosophila melanogaster Ssadh; Macaca mulatta ALDH5A1; Mus musculus Aldh5a1; Neurospora crassa OR74A NCU00936; Pan troglodytes ALDH5A1; Pseudomonas aeruginosa PAO1 davD; Rattus norvegicus Aldh5a1; Saccharomyces cerevisiae S288C UGA2; Schizosaccharomyces pombe 972h- ssd2; Streptomyces coelicolor A3(2) gabD

Participating genes (5): ABAT, ALDH5A1, CSAD, GAD1, GAD2

Pathway: Gamma-aminobutyric acid synthesis
PANTHER Pathway P04384

No pathway definition